Organism: Mus musculus

Receptors in cell-cell communication lists:
1. Ccr6 (C-C chemokine receptor type 6): listed by OmniPath ligrecextra; stimulation; PMID 10521347, 25585877, 20483750, 20068036, 25122636, 11714836, 26198319
2. Tlr4 (Toll-like receptor 4): listed by OmniPath ligrecextra; PMID 12411706, 19735472

Ligand: A0A0R4J0D9